MNXR194932: ribokinase

Reaction: D-Xylose 1-phosphate + ADP = ATP + aldehydo-D-xylose
Not balanced or not checked.
EC numbers: 2.7.1.15 (ribokinase)

The same reaction in each source database:
- SABIO-RK 15494: ATP + D-Xylose = ADP + D-Xylose 1-phosphate
